Reaction: L-alanine + L-anticapsin + ATP = bacilysin + H(+) + ADP + phosphate
Mass and charge balanced.

The same reaction in each source database:
- KEGG: L-Anticapsin + L-Alanine + ATP <=> Bacilysin + Orthophosphate + ADP
- MetaCyc: ATP + L-alanine + L-anticapsin => ADP + phosphate + bacilysin + H+
- Rhea: L-anticapsin + L-alanine + ATP = bacilysin + ADP + phosphate + H(+)
- ModelSEED: ATP + L-Alanine + 3-[(1R,2S,6R)-5-oxo-7-oxabicyclo[4.1.0]hept-2-yl]-L-alanine = ADP + Phosphate + H+ + KM 208

Names: L-alanine:L-anticapsin ligase (ADP-forming); L-alanine--L-anticapsin ligase
EC numbers: 6.3.2.49 (L-alanine--L-anticapsin ligase)
Source identifiers: KEGG R11064, MetaCyc RXN-16296, Rhea 44332, ModelSEED rxn46808
MetaNetX MNXR114366
